Reaction: testosterone 17-O-(beta-D-glucuronate) [side 1] = testosterone 17-O-(beta-D-glucuronate) [side 2]
Mass and charge balanced. Transport between compartments.

The same reaction in each source database:
- BiGG: Testosterone 3-glucosiduronic acid [model boundary] = Testosterone 3-glucosiduronic acid [extracellular]
- BiGG: Testosterone 3-glucosiduronic acid [endoplasmic reticulum] = Testosterone 3-glucosiduronic acid [cytosol]
- VMH: testosterone 3-glucosiduronic acid [cytosol] => testosterone 3-glucosiduronic acid [endoplasmic reticulum]

Names: Testosterone glucuronide exchange; Glucuronidated compound transport

Source identifiers: BiGG EX_tststeroneglc_e, BiGG TSTSTERONEGLCtr, VMH TSTSTERONEGLCtr
MetaNetX MNXR104956
